Curated chemical-gene interactions, Comparative Toxicogenomics Database
Organism: Glis glis

Effects on cell and tissue processes:
- the compound affects the reaction [ADA results in increased lipid catabolic process], in Adipocytes (PMID 7910434)

Compound: Brimonidine Tartrate (MeSH D000068438)
